# LIMCH1
Organism: Homo sapiens
Identifier: Q9UPQ0
Protein name: LIM and calponin homology domains-containing protein 1

Regulation collected from pathway and interaction resources:
1. AR (Androgen receptor) regulates transcription of LIMCH1 [ARACNe-GTEx, HTRIdb, ReMap, DoRothEA confidence C; PMID 20610535]
2. STAT1 (Signal transducer and activator of transcription 1-alpha/beta) regulates transcription of LIMCH1 [HOCOMOCO, PAZAR, DoRothEA confidence C; PMID 17558387]

Intercellular roles and location: intracellular